SynGO synapse annotation of Eps15l1
GO-CAM causal activity model. Organism: Mus musculus.
Rationale: Figure S2: "By immunofluorescence analysis of the hippocampus in adult mouse brain sections, both EPS15 and EPS15L1 localized to neurons, and EPS15 also showed substantial staining in cells with astrocytic morphology (Fig S2C). Of interest, EPS15L1 showed co-localization with synaptophysin, a presynaptic marker, whereas EPS15 did not (Fig S2C). This was further corroborated by a biochemical fractionation of adult mouse brain in which we compared the total homogenate (H) to the synaptosomal fraction and to the postsynaptic density. Of the several endocytic proteins tested, EPS15L1 was the sole one clearly enriched in the synaptosomal fraction (marginal enrichment was also detected for dynamin and AP2; Fig S2D)." Figure 2: "thus, we proceeded with an ultrastructural analysis of Eps15L1-KO neurons. We detected a reduction of synaptic vesicles in Eps15L1-KO synapses of about 50%, although synapses from Eps15-KO were comparable with WT (Fig 2D). The number of docked/ tethered vesicles was also significantly decreased in Eps15L1-KO synapses (Fig 2E)." "To test whether the absence of evident phenotypes in the dye uptake assay was due to the up-regulation of compensatory bulk endocytosis, we measured by EM the number of vesicles with a diameter higher than 80 nm, as bulk endocytosis is typically characterized by large invaginations of the plasma membrane which then fission to form endosomal-like compartments (Cousin, 2009; Saheki & De Camilli, 2012). Under steady state conditions, we did not observe differences in the number of this type of vesicles (Fig 2F). However, when we followed HRP uptake upon depolarization with 50 mM KCl (Fig 2G, left), we observed a significant increase in large HRP-positive structures in Eps15L1-KO neurons (Fig 2G, center and right), suggesting that bulk endocytosis is indeed more active in these cells.". Experimental description: "Figure 1. Eps15L1-KO mice are neonatal lethal."
Gene products: Eps15l1

Annotated activities:
1. activity of Eps15l1 [cell fractionation, confocal microscopy, electron microscopy, knockout, qualitative western immunoblotting: PMID 30692166]
   part of: synaptic vesicle endocytosis (occurs in hippocampal formation) [PMID 30692166]